Organism: Caenorhabditis elegans

Ligands in cell-cell communication lists:
1. adm-2 (Disintegrin and metalloproteinase domain-containing protein adm-2): listed by Armingol 2022; Cell adhesion; membrane-bound; ADAM to Integrin; putative based on data
2. cle-1: listed by Armingol 2022; Cell adhesion; ecm-component; Collagen to Integrin; literature supported
3. emb-9 (Collagen alpha-1(IV) chain): listed by Armingol 2022; Cell adhesion; ecm-component; Collagen to Integrin; literature supported
4. epi-1 (Laminin-like protein epi-1): listed by Armingol 2022; Cell adhesion; ecm-component; Laminin to Integrin; literature supported
5. lad-2: listed by Armingol 2022; Cell adhesion; membrane-bound; CAMs to Integrin; putative based on literature
6. lam-2 (Laminin-like protein lam-2): listed by Armingol 2022; Cell adhesion; ecm-component; Laminin to Integrin; literature supported
7. lam-3 (Laminin subunit alpha lam-3): listed by Armingol 2022; Cell adhesion; ecm-component; Laminin to Integrin; literature supported
8. let-2 (Collagen alpha-2(IV) chain): listed by Armingol 2022; Cell adhesion; ecm-component; Collagen to Integrin; literature supported
9. sax-7: listed by Armingol 2022; Cell adhesion; membrane-bound; CAMs to Integrin; putative based on literature
10. sup-17 (Disintegrin and metalloproteinase domain-containing protein 10 homolog): listed by Armingol 2022; Cell adhesion; membrane-bound; ADAM to Integrin; putative based on literature
11. unc-52 (Basement membrane proteoglycan): listed by Armingol 2022; Cell adhesion; ecm-component; Perlecan (secreted heparan sulfate proteoglycan) to Integrin; literature supported

Receptor: pat-3
Protein name: Integrin beta pat-3